(+)-exo-beta-bergamotene,[reduced NADPH---hemoprotein reductase] oxidoreductase (5-dehydro-6-demethoxyfumagillol-producing)
KEGG reaction R13117

Equation
(+)-exo-beta-Bergamotene + 2 [Reduced NADPH---hemoprotein reductase] + 3 Oxygen <=> 5-Dehydro-6-demethoxyfumagillol + 2 [Oxidized NADPH---hemoprotein reductase] + 3 H2O

Compounds
- H2O (C00001, H2O)
- Oxygen (C00007, O2)
- [Reduced NADPH---hemoprotein reductase] (C03024)
- [Oxidized NADPH---hemoprotein reductase] (C03161)
- (+)-exo-beta-Bergamotene (C22617, C15H24)
- 5-Dehydro-6-demethoxyfumagillol (C22629, C15H22O3)

Pathways
- Biosynthesis of various antibiotics (map00998)
- Metabolic pathways (map01100)
- Biosynthesis of secondary metabolites (map01110)

Modules
- Fumagillin biosynthesis, farnesyl-PP => fumagillin (M00969)

Enzymes
- 5-dehydro-6-demethoxyfumagillol synthase (EC 1.14.14.184)

Orthologs
- 5-dehydro-6-demethoxyfumagillol synthase (AF510, K21295)

Comment
- three-step reaction (see R13118+R13119+R13120)

Cross-references
- RHEA: 74594
